Pathway figure: The neurogenic activity of (2R,6R)-hydroxynorketamine
Paper: Stereochemical and structural effects of (2R,6R)-hydroxynorketamine on the mitochondrial metabolome in PC-12 cells. Andréa T. Faccio, et al. Biochim Biophys Acta. 2018 Jun;1862(6):1505-1515. PMC6053273, F5
Possible Homo sapiens genes, matched automatically to the figure's text: BDNF, TSC2, EEF2, NGF, BCL2
Possible Mus musculus genes, matched automatically to the figure's text: Bdnf, Tsc2, Eef2, ac, Ngf, Bcl2

Caption: Schematic representation of the neurogenic activity of (2R,6R)-hydroxynorketamine. The (2R,6R)-HNK-associated activation of the AMPA-selective Glutamate Receptor 1 (GluR1) allows entry of extracellular Ca2+ and subsequent activation of mTORC1, a key step in mitochondrial biogenesis and activity. Accumulation of metabolites such as citrate and L-leucine ensues with feed-forward mechanism by which CREB posttranslational modification via acetylation and phosphorylation impacts expression and translation of neurogenic genes and synaptic Trkb signaling pathway components to promote neurogenesis and synaptogenesis.
